# kdpE regulon

Organism: Escherichia coli str. K-12 substr. MG1655
Source: Abasy Atlas

Activated targets (4):
- kdpA (b0698), K+ transporting ATPase - K+ channel forming subunit: strong evidence
- kdpC (b0696), K+ transporting ATPase - KdpC subunit: strong evidence
- kdpB (b0697), K+ transporting ATPase - ATP binding subunit: strong evidence
- kdpF (b4513), K+ transporting ATPase - KdpF subunit: strong evidence

Regulator gene: b0694, DNA-binding transcriptional dual regulator KdpE
